Caption: Co-expression network fractionation within metabolic pathways after maize whole genome duplication. a A schematic of a hypothetical co-expression network after a WGD event is illustrated to define potential relationships. Maize1 and maize2 intra-edges indicate the co-expression correlations among genes from the same subgenome. Subgenome inter-edges represent the co-expression relationship between genes which are from different subgenomes. The “lost” genes (in yellow) are those that have been fractionated after the recent WGD event and are missing from one of the subgenomes. Maize1 genes are shown in pink circles, while maize2 genes are in green circles. b-c Examples of co-expression networks in the stearate biosynthetic pathway where all genes were retained and the glycolysis IV pathway in which some duplicate pairs have been fractionated resulting in lost genes. Genes on the right panel encode enzymes corresponding to each pathway on the left
Paper: Co-expression network analysis of duplicate genes in maize (Zea mays L.) reveals no subgenome bias. Lin Li, et al. BMC Genomics. 2016;17:875. PMC5097351, F4
Pathway figure: Co-expression network fractionation within metabolic pathways after maize whole genome duplication
